L-threonine biosynthesis in Corynebacterium jeikeium (strain K411)

Class: Amino-acid biosynthesis

Sub-pathway: L-threonine from L-aspartate
Step 4 of 5: Homoserine kinase, gene thrB (jk1350), UniProt Q4JUI5, EC 2.7.1.39
  L-homoserine + ATP = O-phospho-L-homoserine + ADP + H(+) [RHEA:13985]
  Location: Cytoplasm
  Evidence for the pathway: by sequence model
